1-16:0-2-18:2-phosphatidylcholine (cpd25067) in ModelSEED biochemistry

formula C42H80NO8P, charge 0, mass 757.0; SMILES CCCCC/C=C\C/C=C\CCCCCCCC(=O)O[C@H](COC(=O)CCCCCCCCCCCCCCC)COP(=O)([O-])OCC[N+](C)(C)C; InChIKey JLPULHDHAOZNQI-ZTIMHPMXSA-N

Synonyms: (2R)-3-(hexadecanoyloxy)-2-[(9Z,12Z)-octadeca-9,12-dienoyloxy]propyl 2-(trimethylammonio)ethyl phosphate; (2R)-3-(hexadecanoyloxy)-2-[(9Z,12Z)-octadeca-9,12-dienoyloxy]propyl 2-(trimethylazaniumyl)ethyl phosphate; 1-Palmitoyl-2-linoleoyl-sn-glycerophosphatidylcholine; 1-Palmitoyl-2-linoleoylphosphatidylcholine; 1-hexadecanoyl-2-(9Z,12Z-octadecadienoyl)-sn-glycero-3-phosphocholine; 1-palmitoyl-2-linoleoyl-GPC; 1-palmitoyl-2-linoleoyl-GPC (16:0/18:2); 1-palmitoyl-2-linoleoyl-phosphatidylcholine

MetaCyc CPD-8158; ChEBI 73002

Formed in:
- H2O [inside] + ATP [inside] + 1-16:0-2-18:2-phosphatidylcholine [inside] => ADP [inside] + Phosphate [inside] + H+ [inside] + 1-16:0-2-18:2-phosphatidylcholine [outside] (rxn18222, EC 3.6.3.1)
- 1-Hexadecanoyl-2-(9Z-octadecenoyl)-sn-glycero-3-phosphocholine <=> 2 H+ + 1-16:0-2-18:2-phosphatidylcholine (rxn22856, EC 1.14.99.-)
- O2 + 2 H+ + 1-Hexadecanoyl-2-(9Z-octadecenoyl)-sn-glycero-3-phosphocholine + 2 FERROCYTOCHROME-B5 <=> 2 H2O + 1-16:0-2-18:2-phosphatidylcholine + 2 FERRICYTOCHROME-B5 (rxn45979)
- Linoleoyl-CoA + 1-Palmitoylglycerophosphocholine <=> CoA + 1-16:0-2-18:2-phosphatidylcholine (rxn50453)
- 1-Palmitoylglycerophosphocholine + 1-16:0-2-18:2-phosphatidylethanolamine <=> 1-16:0-2-18:2-phosphatidylcholine + 1-16:0-lysoPE (rxn51802)
- 1-Palmitoylglycerophosphocholine + 1-16:0-2-18:2-phosphatidate <=> 1-Palmitoylglycerol 3-phosphate + 1-16:0-2-18:2-phosphatidylcholine (rxn51803)
- 1-Palmitoylglycerophosphocholine + 1-hexadecanoyl-2-(9Z,12Z-octadecadienoyl)-sn-glycero-3-phospho-(1'-sn-glycerol) <=> 1-16:0-2-18:2-phosphatidylcholine + 1-acyl-sn-glycero-3-phosphoglycerol (n-C16:0) (rxn51804)
Consumed in:
- H2O + 1-16:0-2-18:2-phosphatidylcholine => H+ + Palmitate + 1-(9Z,12Z-octadecadienoyl)-sn-glycero-3-phosphocholine (rxn20585, EC 3.1.1.32)
- NADPH + O2 + H+ + 1-16:0-2-18:2-phosphatidylcholine => H2O + NADP + 1-palmitoyl-2-vernoloyl-phosphatidylcholine (rxn22041, EC 1.14.13.-)
- 1-16:0-2-18:2-phosphatidylcholine <=> 2 H+ + 1-16:0-2-18:3-phosphatidylcholine (rxn22857)
- O2 + Reduced flavin + 1-16:0-2-18:2-phosphatidylcholine <=> H2O + H+ + Flavin + 1-palmitoyl-2-vernoloyl-phosphatidylcholine (rxn47069)
- O2 + 2 H+ + 1-16:0-2-18:2-phosphatidylcholine + 2 FERROCYTOCHROME-B5 <=> 2 H2O + 1-16:0-2-18:3-phosphatidylcholine + 2 FERRICYTOCHROME-B5 (rxn47168)
- H2O + 1-16:0-2-18:2-phosphatidylcholine => H+ + Palmitate + 1-Linoleoylglycerophosphocholine (rxn47182)
- 1-16:0-2-18:2-phosphatidylcholine + N-(acetyl)-sphing-4-enine <=> 1-Palmitoylglycerophosphocholine + 1-(9Z,12Z-octadecadienoyl)-N-acetylsphing-4-enine (rxn50882)
- 1-16:0-2-18:2-phosphatidylcholine + N-(acetyl)-sphing-4-enine <=> 1-hexadecanoyl-N-(acetyl)-sphing-4-enine + 2-(9Z,12Z-octadecadienoyl)-sn-glycero-3-phosphocholine (rxn50883)
- H2O + 1-16:0-2-18:2-phosphatidylcholine => H+ + Linoleate + 1-Palmitoylglycerophosphocholine (rxn51253)
- H2O + 1-16:0-2-18:2-phosphatidylcholine => H+ + Palmitate + 2-(9Z,12Z-octadecadienoyl)-sn-glycero-3-phosphocholine (rxn51287)
- Cerebrosterol + 1-16:0-2-18:2-phosphatidylcholine <=> 1-Palmitoylglycerophosphocholine + (24S)-hydroxycholesterol 3-linoleoate (rxn51683)
- 1-16:0-2-18:2-phosphatidylcholine + 1'-[1,2-di-(9Z,12Z-octadecadienoyl)-sn-glycero-3-phospho]-3'-[1-(9Z,12Z-octadecadienoyl)-sn-glycero-3-phospho]-glycerol <=> 1-Palmitoylglycerophosphocholine + 1',3'-bis-[1,2-di-(9Z,12Z-octadecadienoyl)-sn-glycero-3-phospho]-glycerol (rxn51796)
- 1-16:0-2-18:2-phosphatidylcholine + 1'-[1,2-di-(9Z,12Z-octadecadienoyl)-sn-glycero-3-phospho]-3'-[2-(9Z,12Z-octadecadienoyl)-sn-glycero-3-phospho]-glycerol <=> 1-Palmitoylglycerophosphocholine + 1',3'-bis-[1,2-di-(9Z,12Z-octadecadienoyl)-sn-glycero-3-phospho]-glycerol (rxn51797)
- Cholesterol + 1-16:0-2-18:2-phosphatidylcholine <=> 1-Palmitoylglycerophosphocholine + Cholesteryl linoleate (rxn53507)
- 1-Alkenylglycerophosphoethanolamine + 1-16:0-2-18:2-phosphatidylcholine <=> 1-Palmitoylglycerophosphocholine + 1-O-(1Z-alkenyl)-2-(9Z,12Z-octadecadienoyl)-sn-glycero-3-phosphoethanolamine (rxn55534)
- 1-Acyl-sn-glycerol 3-phosphate + 1-16:0-2-18:2-phosphatidylcholine <=> 1-Palmitoylglycerophosphocholine + 1-(9Z-octadecenoyl)-2-(9Z, 12Z-octadecadienoyl)-sn-glycero-3-phosphate (rxn55773)
- 1-Palmitoylglycerophosphocholine + 1-16:0-2-18:2-phosphatidylcholine <=> 1,2-dihexadecanoyl-sn-glycero-3-phosphocholine + 2-(9Z,12Z-octadecadienoyl)-sn-glycero-3-phosphocholine (rxn56639)